Pathway figure: An overview of class IA PI3K signalling
Paper: PI3K in stemness regulation: from development to cancer. Ralitsa R. Madsen. Biochem Soc Trans. 2020 Feb 28;48(1):301-315. PMC7054754, F1
Possible Homo sapiens genes, matched automatically to the figure's text: PI3, PDK1, TSC2, PTEN, ACLY, MAF1, TXNIP, HK2, PFKFB2, ATF4, POLI, EIF4E, EEF2K, MTHFD2, CAD, MT-TA, EEF2, HK1, UVRAG, USP14, MYC, MDM2, ULK1, TFEB, BCL2, TP53, CCND1
Possible Mus musculus genes, matched automatically to the figure's text: Pdk1, Tsc2, Pten, Acly, Maf1, Txnip, Hk2, Pfkfb2, gs, Gs, Atf4, Poli, Eif4e, Eef2k, Mthfd2, Cad, mt-Ta, Eef2, Hk1, Uvrag, Usp14, Myc, Mdm2, Ulk1, Tfeb, Bcl2, Ccnd1

Caption: The class IA PI3K heterodimer consists of one of three different catalytic subunits (p110α/β/γ) and one of five different regulatory subunits (p85α/β, p55α/γ, p50α). Its activation involves recruitment to the plasma membrane where its substrate, the phosphoinositide PI(4,5)P2 is located. A common mechanism of activation involves the binding of the regulatory p85 subunit to phosphotyrosine residues on receptor tyrosine kinases (RTKs) or their associated adaptor proteins. The catalytic subunits of PI3Kα and PI3Kδ can also interact and be activated by RAS. This is not the case for PI3Kβ which instead can be activated by other small GTPases downstream of G protein-coupled receptors (GPCRs). The immediate output of class IA PI3K activation is the generation of the second messenger PI(3,4,5)P3 and its derivative PI(3,4)P2. These are detected by proteins with specialised phosphoinositide-binding domains, with AKT representing one of the most studied examples. Through AKT-dependent and -independent effectors, the PI3K pathway orchestrates an array of diverse phenotypic modules whose execution is highly context-dependent []. Negative feedback loops and cross-talk with other pathways are omitted for clarity. For comprehensive PI3K signalling reviews, the reader is referred to Ref. [,,,].
